Pathway figure: The role of GALE in the biosynthesis of different UDP sugars
Paper: Developmental Defects in a Caenorhabditis elegans Model for Type III Galactosemia. Ana M. Brokate-Llanos, et al. Genetics. 2014 Dec;198(4):1559-1569. PMC4256771, Figure 1

Caption: The role of GALE in the biosynthesis of different UDP sugars. The enzymes in the Leloir pathway are boxed. GALE participates in the third step of the Leloir pathway and in the production of UDP-galNAc and UDP-glcNAc. Other metabolic pathways that participate in the production of UDP-glc and UDP-glcNAc are also represented.
